# TMEM190
Organism: Homo sapiens
Protein name: Transmembrane protein 190

Ligands in cell-cell communication lists:
1. IGSF11 (Immunoglobulin superfamily member 11): listed by NicheNet v2